Candidate Homo sapiens genes, from OCR of the figure and alias matching: EGF, GC, TNF

Caption: Figure 1. Proposed role of LRH-1 and glucocorticoid synthesis in tumor immune evasion. Tumor-infiltrating immune cells, such as T cells, macrophages (MΦ) and dendritic cells (DC), release factors, such as TNFα, which stimulate the activation of the transcription factor LRH-1 in colorectal tumor cells. LRH-1 regulates the transcription of cyclins, leading to tumor cell proliferation, and steroidogenic enzymes (cytochrome P450 enzymes, Cyp), leading to the synthesis of glucocorticoids (GC). Glucocorticoids in turn suppress the activation of cytotoxic T cells and innate immune cells. LRH-1 can also be activated via the MAP kinase (MAPK) pathway upon stimulation of growth factor receptors, such as the epidermal growth factor (EGF) receptor.
Paper: Colon cancer cells produce immunoregulatory glucocorticoids. Daniel Sidler, et al. Oncoimmunology. 2012 Jul 1;1(4):529-530. PMC3382911, F1
Pathway figure: Colon cancer cells produce immunoregulatory glucocorticoids
